# methoxylated aromatic compound---corrinoid protein Co-methyltransferase
KEGG ortholog K25916
Symbol: mtvB, mtoB
EC: 2.1.1.382

## Reactions catalysed
Vanillate + Cob(I)alamin <=> 3,4-Dihydroxybenzoate + Methylcobalamin (R07668)

## Pathways
Aminobenzoate degradation (map00627)
Metabolic pathways (map01100)
Microbial metabolism in diverse environments (map01120)

## Functional classification
Enzymes > 2. Transferases > 2.1  Transferring one-carbon groups > 2.1.1  Methyltransferases > 2.1.1.382  methoxylated aromatic compound---corrinoid protein Co-methyltransferase

## Cross-references
COG: COG0407

## References
Pierce E et al. The complete genome sequence of Moorella thermoacetica (f. Clostridium thermoaceticum). Environ Microbiol 10:2550-73 (2008) doi:10.1111/j.1462-2920.2008.01679.x
Welte CU et al. A novel methoxydotrophic metabolism discovered in the hyperthermophilic archaeon Archaeoglobus fulgidus. Environ Microbiol 23:4017-4033 (2021) doi:10.1111/1462-2920.15546
